Drug group: CES substrate
KEGG drug group DG02970

Class
Metabolizing enzyme substrate

Members
CES1 substrate
DG01991  Filgotinib
D10871  Filgotinib (USAN/INN)
D10872  Filgotinib hydrochloride (USAN)
D11106  Filgotinib maleate (JAN/USAN)  <JP>
DG02831  Omidenepag
D10965  Omidenepag (USAN/INN)
D10966  Omidenepag isopropyl (JAN)  <JP/US>
CES2 substrate
DG01991  Filgotinib
D10871  Filgotinib (USAN/INN)
D10872  Filgotinib hydrochloride (USAN)
D11106  Filgotinib maleate (JAN/USAN)  <JP>
D11817  Deucravacitinib (JAN/USAN)  <JP/US>
D00626  Candesartan cilexetil (JP18/USP)  <JP/US>
Irinotecan
D08086  Irinotecan (INN)
D01061  Irinotecan hydrochloride (USP); Irinotecan hydrochloride hydrate (JP18)  <JP/US>
D10642  Irinotecan sucrosofate (USAN)
D11675  Mirdametinib (USAN)  <US>
D05775  Rufinamide (JAN/USP/INN)  <JP/US>
Rilmazafone
D08481  Rilmazafone (INN)
D01564  Rilmazafone hydrochloride hydrate (JP18)  <JP>
